Type: chemical
Organism: Homo sapiens

Targets:
1. [this chemical] up-regulates the activity of RARB by chemical activation. PMID 19058965
2. [this chemical] up-regulates the activity of RARG by chemical activation. PMID 19058965

Regulator: 4-{[(5,5,8,8-tetramethyl-5,6,7,8-tetrahydronaphthalen-2-yl)carbonyl]amino}benzoic acid
Identifier: CHEBI:64210